EC 6.3.3.2: 5-formyltetrahydrofolate cyclo-ligase

Reaction catalysed:
- (6S)-5-formyl-5,6,7,8-tetrahydrofolate + ATP = (6R)-5,10-methenyltetrahydrofolate + ADP + phosphate
Other names: 5,10-methenyltetrahydrofolate synthetase; 5-Formyltetrahydrofolate cyclodehydrase; Methenyl-THF synthetase
Class: Ligases (EC 6.-.-.-) > Forming carbon-nitrogen bonds (EC 6.3.-.-) > Cyclo-ligases (EC 6.3.3.-)
Rhea reactions: (6S)-5-formyl-5,6,7,8-tetrahydrofolate + ATP = (6R)-5,10-methenyltetrahydrofolate + ADP + phosphate (RHEA:10488)
Cofactors recorded on its proteins: Mg(2+) (6), Mn(2+) (1), Ca(2+) (1), Zn(2+) (1), Fe(2+) (1), Co(2+) (1), Cu(2+) (1)
Pathways recorded on its proteins:
- One-carbon metabolism; tetrahydrofolate interconversion (6)
- Amino-acid degradation; L-histidine degradation into L-glutamate; L-glutamate from N-formimidoyl-L-glutamate (transferase route) (3)

Swiss-Prot proteins (16 in 16 organisms):
- Arabidopsis thaliana (Mouse-ear cress): 5FCL (Q8L539)
- Caenorhabditis elegans: Y106G6E.4 (Q9XWE6)
- Escherichia coli (strain K12): ygfA (P0AC28)
- Escherichia coli O157:H7: ygfA (P0AC29)
- Haemophilus influenzae (strain ATCC 51907 / DSM 11121 / KW20 / Rd): HI_0858 (P44905)
- Homo sapiens (Human): MTHFS (P49914)
- Mus musculus (Mouse): Mthfs (Q9D110)
- Mycolicibacterium smegmatis (strain ATCC 700084 / mc(2)155) (Mycobacterium smegmatis): MSMEG_5472 (A0R3H2)
- Mycoplasmoides genitalium (strain ATCC 33530 / DSM 19775 / NCTC 10195 / G37) (Mycoplasma genitalium): MG245 (P47487)
- Mycoplasmoides pneumoniae (strain ATCC 29342 / M129 / Subtype 1) (Mycoplasma pneumoniae): MPN_348 (P75430)
- Oryctolagus cuniculus (Rabbit): MTHFS (P80405)
- Picrophilus torridus (strain ATCC 700027 / DSM 9790 / JCM 10055 / NBRC 100828 / KAW 2/3): PTO1242 (Q6KZM5)
- Saccharomyces cerevisiae (strain ATCC 204508 / S288c) (Baker's yeast): FAU1 (P40099)
- Schizosaccharomyces pombe (strain 972 / ATCC 24843) (Fission yeast): SPBC1703.08c (Q9P7W2)
- Streptococcus pyogenes serotype M1: M5005_Spy1772 (Q99XR4)
- Thermoplasma acidophilum (strain ATCC 25905 / DSM 1728 / JCM 9062 / NBRC 15155 / AMRC-C165): Ta1476 (Q9HI69)
